Ribonuclease HI (rnhA, PA1815)

Organism: Pseudomonas aeruginosa PAO1
Location: Cytoplasm (Potential)
General function: Involved in ribonuclease H activity
Specific function: Endonuclease that specifically degrades the RNA of RNA- DNA hybrids. RNase H participates in DNA replication; it helps to specify the origin of genomic replication by suppressing initiation at origins other than the oriC locus; along with the 5'-3' exonuclease of pol1, it removes RNA primers from the Okazaki fragments of lagging strand synthesis; and it defines the origin of replication for ColE1-type plasmids by specific cleavage of an RNA preprimer